PCSK1N (Homo sapiens): relations recorded in Comparative Toxicogenomics Database
Gene-to-gene relations here were derived automatically, often by joining two papers through a shared chemical. They need not mean that one gene acts on the other.

PCSK1N is affected by CGP 52608 [PMID 28238834]; Resveratrol [PMID 23557933]; benzo[a]pyrene [PMID 27901495]; bis(2-ethylhexyl) phthalate [PMID 28412506]; bisphenol A [PMID 25181051, 30903817]; butanal [PMID 26079696]; cadmium atom [PMID 24376830]; cisplatin [PMID 27392435]; cocaine [PMID 15009677]; cyclosporin A [PMID 20106945, 25562108, 27989131]; lead(0) [PMID 28903495]; triclosan [PMID 30510588]; valproic acid [PMID 19101580, 23179753, 25979313, 29154799].
PCSK1N is in a complex with RORA.